CHGB: innate immunity interactions
Curated in InnateDB. Organism: Homo sapiens.

APP physically associates with CHGB (physical association). protein array, PMID 21832049